# CCK signalling
Organism: Homo sapiens
Source: CellChatDB v2

Ligand -> receptor pairs (+ joins subunits):
1. CCK -> CCKAR (secreted signaling; KEGG: hsa04080)
2. CCK -> CCKBR (secreted signaling; KEGG: hsa04080)

Ligand-side genes: CCK (Cholecystokinin)
Receptor genes: CCKAR (Cholecystokinin receptor type A); CCKBR (Gastrin/cholecystokinin type B receptor)